Aminorex
Homo sapiens, Comparative Toxicogenomics Database, MeSH D000635

Effects on cell and tissue processes:
- Aminorex results in increased dopamine secretion, in Brain, Synaptosomes (PMID 24841869)
- Aminorex results in increased norepinephrine secretion, in Brain, Synaptosomes (PMID 24841869)
